# Other types of O-glycan biosynthesis - Homo sapiens (human)
KEGG pathway hsa00514
Organism: Homo sapiens (human) (Eukaryotes > Animals > Mammals > Primates)
Class: Metabolism > Glycan biosynthesis and metabolism

O-linked glycosylation is the attachment of monosaccharides to the hydroxyl groups of amino acids, mostly serine and threonine, and is found in eukaryotes, archaea and bacteria. O-glycans exhibit diverse types of modifications where the innermost monosaccharide is N-acetylgalactosamine (map00512), mannose in mammals (map00515), and others (this map) including N-acetylglucosamine, fucose, glucose, galactose, mannose in yeast and arabinose in plants.

Reactions
- UDP-alpha-D-galactose + Procollagen 5-hydroxy-L-lysine <=> UDP + 5-(D-Galactosyloxy)-L-lysine-procollagen (R03380, EC 2.4.1.50). Catalysed by collagen beta-1,O-galactosyltransferase: COLGALT2 (23127), COLGALT1 (79709); lysyl hydroxylase/galactosyltransferase/glucosyltransferase: PLOD3 (8985).
- UDP-glucose + 5-(D-Galactosyloxy)-L-lysine-procollagen <=> UDP + 1,2-D-Glucosyl-5-D-(galactosyloxy)-L-lysine-procollagen (R04491, EC 2.4.1.66). Catalysed by lysyl hydroxylase/galactosyltransferase/glucosyltransferase: PLOD3.
- UDP-N-acetyl-D-galactosamine + [Protein]-L-serine <=> UDP + Tn antigen (R05907, EC 2.4.1.41). Catalysed by polypeptide N-acetylgalactosaminyltransferase: POC1B-GALNT4 (100528030), GALNT6 (11226), GALNT5 (11227), GALNT13 (114805), GALNT15 (117248), GALNTL5 (168391), GALNT1 (2589), GALNT2 (2590), GALNT3 (2591), GALNT8 (26290), GALNT18 (374378), GALNTL6 (442117), GALNT9 (50614), GALNT7 (51809), GALNT10 (55568), GALNT16 (57452), GALNT11 (63917), GALNT17 (64409), GALNT14 (79623), GALNT12 (79695), GALNT4 (8693).
- UDP-D-galactose + Tn antigen <=> UDP + Thomsen-Friedenreich antigen (R05908, EC 2.4.1.122). Catalysed by glycoprotein-N-acetylgalactosamine 3-beta-galactosyltransferase: C1GALT1 (56913); C1GALT1-specific chaperone 1: C1GALT1C1 (29071), C1GALT1C1L (728819).
- Dolichyl phosphate D-mannose + [Protein]-L-serine <=> Dolichyl phosphate + G13027 (R07620, EC 2.4.1.109). Catalysed by dolichyl-phosphate-mannose-protein mannosyltransferase: POMT1 (10585), POMT2 (29954).
- UDP-D-xylose + G13051 <=> UDP + G03532 (R09290, EC 2.4.2.42). Catalysed by UDP-D-xylose:beta-D-glucoside alpha-1,3-D-xylosyltransferase: GXYLT1 (283464), GXYLT2 (727936).
- GDP-L-fucose + [Protein]-L-serine <=> GDP + G13052 (R09295, EC 2.4.1.221). Catalysed by peptide-O-fucosyltransferase: POFUT2 (23275), POFUT1 (23509).
- UDP-N-acetyl-D-glucosamine + G13052 <=> UDP + G13053 (R09296, EC 2.4.1.222). Catalysed by fringe: LFNG (3955), MFNG (4242), RFNG (5986).
- CMP-N-acetylneuraminate + G13054 <=> CMP + G05914 (R09297, EC 2.4.3.6). Catalysed by N-acetyllactosaminide alpha-2,3-sialyltransferase (sialyltransferase 6): ST3GAL3 (6487).
- CMP-N-acetylneuraminate + G13054 <=> CMP + G10982 (R09298, EC 2.4.3.1). Catalysed by beta-galactoside alpha-2,6-sialyltransferase (sialyltransferase 1): ST6GAL1 (6480); beta-galactoside alpha-2,6-sialyltransferase (sialyltransferase 2): ST6GAL2 (84620).
- UDP-D-galactose + G13053 <=> UDP + G13054 (R09299, EC 2.4.1.-). Catalysed by beta-1,4-galactosyltransferase 1: B4GALT1 (2683); beta-1,4-galactosyltransferase 2: B4GALT2 (8704); beta-1,4-galactosyltransferase 3: B4GALT3 (8703).
- UDP-N-acetyl-D-glucosamine + [Protein]-L-serine <=> UDP + G12573 (R09304, EC 2.4.1.255). Catalysed by protein O-GlcNAc transferase: OGT (8473); EGF domain-specific O-GlcNAc transferase: EOGT (285203).
- UDP-D-glucose + [Protein]-L-serine <=> UDP + G13051 (R09315, EC 2.4.1.376). Catalysed by EGF-domain serine glucosyl/xylosyltransferase: POGLUT1 (56983).
- UDP-D-glucose + G13052 <=> UDP + G10981 (R09316, EC 2.4.1.-). Catalysed by UDP-glucose:O-linked fucose beta-1,3-glucosyltransferase: B3GLCT (145173).
- UDP-D-xylose + G03532 <=> UDP + G10913 (R12637, EC 2.4.2.62). Catalysed by xylosyl alpha-1,3-xylosyltransferase: XXYLT1 (152002).

Other genes on the map
- POFUT4 (170384): protein O-fucosyltransferase 4 [K11257; EC 2.4.1.221]
- POFUT3 (84750): protein O-fucosyltransferase 3 [K09669; EC 2.4.1.221]

References
- Kizuka Y and Oka S. Regulated expression and neural functions of human natural killer-1 (HNK-1) carbohydrate. Cell Mol Life Sci 69:4135-47 (2012) doi:10.1007/s00018-012-1036-z
- Lommel M and Strahl S. Protein O-mannosylation: conserved from bacteria to humans. Glycobiology 19:816-28 (2009) doi:10.1093/glycob/cwp066
